# ethanolamine permease
KEGG ortholog K16238
Symbol: eat, eutP

Functional classification:
KEGG Orthology (KO) > Brite Hierarchies > Protein families: signaling and cellular processes > Transporters
Transporters > Other transporters > Electrochemical potential-driven transporters

Genes in model organisms:
Pseudomonas aeruginosa PAO1: PA4023

Cross-references:
COG: COG0531
TC: 2.A.3.5

References:
De Mot R et al. Sequence of Rhodococcus gene cluster encoding the subunits of ethanolamine ammonia-lyase and an APC-like permease. Can J Microbiol 40:403-7 (1994) PMID:8069783
